Organism: Homo sapiens

Function:
Forms a channel with a broad specificity. Mediates passage of a wide variety of non-charged solutes including carbamides, polyols, purines, and pyrimidines in a phloretin- and mercury-sensitive manner, whereas amino acids, cyclic sugars, Na(+), K(+), Cl(-), and deprotonated monocarboxylates are excluded. Also permeable to urea and glycerol.

Transport:
Arsenate: Extracellular Space <=> Cytoplasm (Diffusion); transporter in Cell Membrane

Enzyme or complex: Aquaporin-9 (AQP9, UniProt O43315)